Type: chemical
Organism: Homo sapiens

Targets:
[this chemical] down-regulates the quantity of UBE2F by chemical inhibition. PMID 19360080

Regulator: pevonedistat
Identifier: CHEBI:145535